sebacate (cpd05192) in ModelSEED biochemistry

formula C10H16O4, charge -2, mass 200.0; SMILES O=C([O-])CCCCCCCCC(=O)[O-]; InChIKey CXMXRPHRNRROMY-UHFFFAOYSA-L

Synonyms: 1,10-decanedioic acid; 1,8-Octanedicarboxylic acid; C10-DCA(2-); Decanedioic acid; Sebacic acid; decanedicarboxylic acid; decanedioate; decanedioate(2-)

KEGG C08277; MetaCyc CPD-3623; ChEBI 76283

Formed in:
- H+ [outside] + sebacate [third compartment] <=> H+ [inside] + sebacate [inside] (rxn12406)
- 2 H+ [outside] + sebacate [outside] <=> 2 H+ [inside] + sebacate [inside] (rxn12543)
- H2O + decanedioyl-CoA => CoA + H+ + sebacate (rxn51207)
Consumed in:
- ATP + CoA + sebacate <=> PPi + AMP + 9-carboxynonanoyl-coa (rxn12254)
- ATP + CoA + sebacate <=> PPi + AMP + decanedioyl-CoA (rxn51140)